# Col4a4
Organism: Mus musculus
Protein name: Collagen alpha-4(IV) chain

Receptors in cell-cell communication lists:
Cd93 (Complement component C1q receptor): listed by Baccin 2020, Cain 2020, CellTalkDB, LIANA mouse consensus, OmniPath ligrecextra, Skelly 2018; secreted ligand; curators' verdict: not expressed; PMID 9136074
Itgb1 (Integrin beta-1): listed by Cain 2020, CellTalkDB, ConnectomeDB2025, OmniPath ligrecextra, Skelly 2018; inferred from the human pair; stimulation; PMID 9669995, 10381815, 12123670, 32196115
Itga2 (Integrin alpha-2): listed by Cain 2020, ConnectomeDB2025, OmniPath ligrecextra, Skelly 2018; inferred from the human pair; stimulation; PMID 10381815, 12123670, 32196115
Cd47 (Leukocyte surface antigen CD47): listed by Cain 2020, LIANA mouse consensus, Skelly 2018
Itga1 (Integrin alpha-1): listed by Cain 2020, OmniPath ligrecextra, Skelly 2018; stimulation; PMID 32196115
Itgav (Integrin alpha-V): listed by Cain 2020, OmniPath ligrecextra, Skelly 2018; stimulation; PMID 32196115
Sdc1 (Syndecan-1): listed by CellChatDB v2, LIANA mouse consensus, OmniPath ligrecextra; COLLAGEN signalling; ecm-receptor; KEGG: mmu04512; stimulation
Adgrg6 (Adhesion G protein-coupled receptor G6): listed by CellChatDB v2, ConnectomeDB2025; ADGRG signalling; cell-cell contact; inferred from the human pair; PMID 31462748, 25118328
Cd44 (CD44 antigen): listed by CellChatDB v2, LIANA mouse consensus; COLLAGEN signalling; ecm-receptor; KEGG: mmu04512
Gp6 (Platelet glycoprotein VI): listed by CellChatDB v2, LIANA mouse consensus; COLLAGEN signalling; ecm-receptor; KEGG: mmu04512
Itga1+Itgb1: listed by CellChatDB v2, LIANA mouse consensus; COLLAGEN signalling; ecm-receptor; KEGG: mmu04512
Itga10+Itgb1: listed by CellChatDB v2, LIANA mouse consensus; COLLAGEN signalling; ecm-receptor; KEGG: mmu04512
Itga11+Itgb1: listed by CellChatDB v2, LIANA mouse consensus; COLLAGEN signalling; ecm-receptor; KEGG: mmu04512
Itga2+Itgb1: listed by CellChatDB v2, LIANA mouse consensus; COLLAGEN signalling; ecm-receptor; KEGG: mmu04512
Itga3+Itgb1: listed by CellChatDB v2, LIANA mouse consensus; COLLAGEN signalling; ecm-receptor; KEGG: mmu04512
Itga9+Itgb1: listed by CellChatDB v2, LIANA mouse consensus; COLLAGEN signalling; ecm-receptor; KEGG: mmu04512
Itgav+Itgb8: listed by CellChatDB v2, LIANA mouse consensus; COLLAGEN signalling; ecm-receptor; KEGG: mmu04512
Itgb3 (Integrin beta-3): listed by LIANA mouse consensus, OmniPath ligrecextra; stimulation; PMID 32196115
Sdc4 (Syndecan-4): listed by CellChatDB v2, OmniPath ligrecextra; COLLAGEN signalling; ecm-receptor; KEGG: mmu04512; stimulation
A0A2R8W6P0: listed by OmniPath ligrecextra; PMID 32196115
A0A571BEJ4: listed by OmniPath ligrecextra; PMID 31462748, 25118328, 28968187
A2APM2: listed by OmniPath ligrecextra; stimulation
Ddr1 (Epithelial discoidin domain-containing receptor 1): listed by ConnectomeDB2025; inferred from the human pair; PMID 9659900
Ddr2 (Discoidin domain-containing receptor 2): listed by ConnectomeDB2025; inferred from the human pair; PMID 9659900